EC 3.4.21.B34: tricorn core protease (archaea) (BRENDA)
Class: Hydrolases > Acting on peptide bonds (peptidases) > Serine endopeptidases
Synonyms: TLP, TRI, Tri-ScC77, Tricorn protease homolog 1, trilobed protease

Tamura, N.; Pfeifer, G.; Baumeister, W.; Tamura, T. Tricorn protease in bacteria: characterization of the enzyme from Streptomyces coelicolor (2001), Biol. Chem., 382, 449-458.
Organisms: Streptomyces coelicolor
Protein: tri1 (Q9RDE2)
Substrates and products: Ala-Ala-Phe-7-amido-4-methylcoumarin + H2O -> Ala-Ala-Phe + 7-amino-4-methylcoumarin; benzoyl-Val-Gly-Arg-7-amido-4-methylcoumarin + H2O -> benzoyl-Val-Gly-Arg + 7-amino-4-methylcoumarin (5.5% of the activity with Ala-Ala-Phe-7-amido-4-methylcoumarin); benzyloxycarbonyl-Ala-Arg-Arg-7-amido-4-methylcoumarin + H2O -> benzyloxycarbonyl-Ala-Arg-Arg + 7-amino-4-methylcoumarin (11% of the activity with Ala-Ala-Phe-7-amido-4-methylcoumarin); benzyloxycarbonyl-Arg-Arg-7-amido-4-methylcoumarin + H2O -> benzyloxycarbonyl-Arg-Arg + 7-amino-4-methylcoumarin (5.5% of the activity with Ala-Ala-Phe-7-amido-4-methylcoumarin); benzyloxycarbonyl-Gly-Gly-Arg-7-amido-4-methylcoumarin + H2O -> benzyloxycarbonyl-Gly-Gly-Arg + 7-amino-4-methylcoumarin (1% of the activity with Ala-Ala-Phe-7-amido-4-methylcoumarin); succinyl-Ala-Ala-Phe-7-amido-4-methylcoumarin + H2O -> succinyl-Ala-Ala-Phe + 7-amino-4-methylcoumarin (22% of the activity with Ala-Ala-Phe-7-amido-4-methylcoumarin); succinyl-Leu-Leu-Val-Tyr-7-amido-4-methylcoumarin + H2O -> succinyl-Leu-Leu-Val-Tyr + 7-amino-4-methylcoumarin (1% of the activity with Ala-Ala-Phe-7-amido-4-methylcoumarin); succinyl-Leu-Tyr-7-amido-4-methylcoumarin + H2O -> succinyl-Leu-Tyr + 7-amino-4-methylcoumarin (75% of the activity with Ala-Ala-Phe-7-amido-4-methylcoumarin); tert-butyloxycarbonyl-Leu-Arg-Arg-7-amido-4-methylcoumarin + H2O -> tert-butyloxycarbonyl-Leu-Arg-Arg + 7-amino-4-methylcoumarin (2% of the activity with Ala-Ala-Phe-7-amido-4-methylcoumarin)
Metals and ions: K+ (100 mM KCl, enhances activity to 121% of control); Mg2+ (25 mM MgCl2, 7fold enhancement of peptidase activity); Mn2+ (25 mM MnCl2, enhances activity to 141% of the control); Na+ (100 mM NaCl, enhances activity to 132% of control)
Inhibitors (-): Ala-Ala-Phe-chloromethylketone (500 nM, 90% inhibition); Ca2+ (100 mM, CaCl2, 57% inhibition); carbobenzoxy-L-Leu-L-Leu-L-leucinal (i.e. MG-132, 0.2 mM, 64% inhibition); NEM (1 mM, enzyme retains 87% of its activity); tosyl-L-phenylalanine-chloromethylketone (0.2 mM, 90% inhibition); Zn2+ (25 mM ZnCl2, 60% inhibition)
Subunits: hexamer (6 * 117000, SDS-PAGE)
Molecular weight: 117000 Da (6 * 117000, SDS-PAGE); 700000 Da (gel filtration)
pH optimum: 7.5-7.8
Temperature optimum: 37 °C
Cloning: expression of Tri-SCC77 in Escherichia coli
Names used: Tri-ScC77; Tricorn protease homolog 1

Brandstetter, H.; Kim, J.S.; Groll, M.; Gottig, P.; Huber, R. Structural basis for the processive protein degradation by tricorn protease (2002), Biol. Chem., 383, 1157-1165.
Organisms: Thermoplasma acidophilum
Substrates and products: structural and mechanistic basis for processive degradation mode of the enzyme, including an electrostatic substrate-to-product sink
Crystal structure: hanging drop vapour diffusion method
Cloning: expression in Escherichia coli

Tamura, N.; Lottspeich, F.; Baumeister, W.; Tamura, T. The role of tricorn protease and its aminopeptidase-interacting factors in cellular protein degradation (1998), Cell, 95, 637-648.
Organisms: Thermoplasma acidophilum
Protein: tri (P96086)
Substrates and products: benzyloxycarbonyl-Ala-Arg-Arg-7-amido-4-methylcoumarin + H2O -> benzyloxycarbonyl-Ala-Arg-Arg + 7-amino-4-methylcoumarin (high activity in presence of factor F2); benzyloxycarbonyl-Arg-Arg-7-amido-4-methylcoumarin + H2O -> benzyloxycarbonyl-Arg-Arg + 7-amino-4-methylcoumarin (high activity in presence of factor F2); succinyl-Leu-Leu-Val-Tyr-7-amido-4-methylcoumarin + H2O -> succinyl-Leu-Leu-Val-Tyr + 7-amino-4-methylcoumarin (high activity in presence of factor F2); tert-butyloxycarbonyl-Leu-Leu-Arg-7-amido-4-methylcoumarin + H2O -> tert-butyloxycarbonyl-Leu-Leu-Arg + 7-amino-4-methylcoumarin (high activity in presence of factor F2)
Activators (+): factor F2 (increases activity)

Ponting, C.P.; Pallen, M.J. beta-Propeller repeats and a PDZ domain in the tricorn protease: predicted self-compartmentalisation and C-terminal polypeptide-binding strategies of substrate selection (1999), FEMS Microbiol. Lett., 179, 447-451.
Organisms: Thermoplasma acidophilum
Protein: tri (P96086)
Subunits: monomer (the domain architecture of the monomeric enzyme is consistent with two beta-propeller structures that act to exclude large folded substrates, a PDT domain that binds substrates C-terminal sequences and a Tsp-like serine protease domain that mediates cleavage site-specific substrate hydrolysis)
Names used: TRI

Kim, J.S.; Groll, M.; Musiol, H.J.; Behrendt, R.; Kaiser, M.; Moroder, L.; Huber, R.; Brandstetter, H. Navigation inside a protease: substrate selection and product exit in the tricorn protease from Thermoplasma acidophilum (2002), J. Mol. Biol., 324, 1041-1050.
Organisms: Thermoplasma acidophilum
Protein: tri (P96086)
Substrates and products: benzoyl-Val-Gly-Arg-7-amido-4-methylcoumarin + H2O -> benzoyl-Val-Gly-Arg + 7-amino-4-methylcoumarin; casein + H2O -> ?; insulin B chain + H2O -> ?
Inhibitors (-): Asp-Gln-Thr-Gln-Lys-Gln-Tyr-Gln-Glu-Leu-Thr-Phe-Phe-chloromethyl ketone; benzyloxycarbonyl-Phe-PSI[CO-CONH]Arg-Glu-Phe-OH; decanoyl-Arg-Val-Arg-Lys-chloromethyl ketone
Variants: L184C (increase in activity with benzoyl-Val-Gly-Arg-7-amido-4-methylcoumarin and insulin B chain to more than 150% of the wild-type activity, no activity with casein); R131E/R132E (slight decrease in activity with benzoyl-Val-Gly-Arg-7-amido-4-methylcoumarin, strong decrease in activity with insulin B chain, barely detectable activity with casein); R414C/A643C (decrease in activity with benzoyl-Val-Gly-Arg-7-amido-4-methylcoumarin to 70% of wild-type activity, decrease in activity with insulin B chain as substrate to 50% of wild-type activity, no activity with casein)
Crystal structure: enzyme in complex with inhibitor: decanoyl-Arg-Val-Arg-Lys-chloromethyl ketone, Asp-Gln-Thr-Gln-Lys-Gln-Tyr-Gln-Glu-Leu-Thr-Phe-Phe-chloromethyl ketone or benzyloxycarbonyl-Phe-PSI[CO-CONH]Arg-Glu-Phe-OH, hanging drop vapour diffusion method

Bosch, J.; Tamura, T.; Bourenkov, G.; Baumeister, W.; Essen, L.O. Purification, crystallization, and preliminary X-ray diffraction analysis of the Tricorn protease hexamer from Thermoplasma acidophilum (2001), J. Struct. Biol., 134, 83-87.
Organisms: Thermoplasma acidophilum
Protein: tri (P96086)
Subunits: hexamer (in vivo the hexamers assemble further to form large icosahedral capsids of 14.6 MDa)
Crystal structure: hanging drop vapour diffusion method, forms crystals of octahedral morphology under low-ionic-strength conditions. Crystals belong to space group C2 with unit cell dimensions, a = 307.5 A, b = 163.2 A, c =220.9 A, beta = 105.5° and diffract to 2.2 A resolution

Brandstetter, H.; Kim, J.S.; Groll, M.; Huber, R. Crystal structure of the tricorn protease reveals a protein disassembly line (2001), Nature, 414, 466-470.
Organisms: Thermoplasma acidophilum
Protein: tri (P96086)
Crystal structure: hanging drop vapour diffusion method, crystal structure at 2.0 resolution, recombinant protein

Kawashima, T.; Amano, N.; Koike, H.; Makino, S.I.; Higuchi, S.; Kawashima-Ohya, Y.; Watanabe, K.; yamazaki, M.; Kanehori, K.; Kawamoto, T.; Nunoshiba, T.; Yamamoto, Y.; Aramaki, H.; makino, K.; Suzuki, M. Archaeal adaption to higher temperatures revealed by genomic sequence of Thermoplasma volcanium (2000), Proc. Natl. Acad. Sci. USA, 97, 14257-14262.
Organisms: Thermoplasma volcanium
Protein: tri (Q97A95)
Localisation: cytoplasm

Tamura, T.; Tamura, N.; Cejka, Z.; Hegerl, R.; Lottspeich, F.; Baumeister, W. Tricorn protease--the core of a modular proteolytic system (1996), Science, 274, 1385-1389.
Organisms: Thermoplasma acidophilum
Protein: tri (P96086)
Substrates and products: Ala-Ala-Phe-7-amido-4-methylcoumarin + H2O -> ?; benzoyl-Val-Gly-Arg-7-amido-4-methylcoumarin + H2O -> ?; benzyloxycarbonyl-Ala-Arg-Arg-7-amido-4-methylcoumarin + H2O -> ?; benzyloxycarbonyl-Gly-Gly-Arg-7-amido-4-methylcoumarin + H2O -> ?; no cleavage of succinyl-Leu-Tyr-7-amido-4-methylcoumarin, succinyl-Ala-Ala-Phe-7-amido-4-methylcoumarin, succinyl-Leu-Leu-Val-Tyr-7-amido-4-methylcoumarin and benzyloxycarbonyl-Gly-Gly-Leu-7-amido-4-methylcoumarin; tert-butyloxycarbonyl-Leu-Arg-7-amido-4-methylcoumarin + H2O -> ?
Inhibitors (-): tosyl-L-phenylalanine chloromethyl ketone
Subunits: hexamer (6 * 120000, the hexameric toroid can assemble further into a capsid structure. Tricorn protease appears to act as a core of a proteolytic system, when it interacts with several smaller proteins, it displays multicatalytic activities, SDS-PAGE)
Molecular weight: 120000 Da (6 * 120000, the hexameric toroid can assemble further into a capsid structure. Tricorn protease appears to act as a core of a proteolytic system, when it interacts with several smaller proteins, it displays multicatalytic activities, SDS-PAGE); 720000 Da (gel filtration)
pH optimum: 8.5-8.8
Temperature optimum: 65 °C
pI: 5.8 (calculation from nucleotide sequence)

Bosch, J.; Tamura, T.; Tamura, N.; Baumeister, W.; Essen, L.O. The beta-propeller domain of the trilobed protease from Pyrococcus furiosus reveals an open Velcro topology (2007), Acta Crystallogr. Sect. D, D63, 179-187.
Organisms: Pyrococcus furiosus
Subunits: trimer (x-ray crystallography)
Molecular weight: 220000 Da (SDS-PAGE)
Crystal structure: hanging drop vapour diffusion method, with 100 mM sodium acetate pH 4.4, 20 mM MgCl2, 300 mM 1,6-hexanediol and 10% (w/v) PEG 4000
Cloning: expressed in Escherichia coli BL21(DE3)-RIL cells
Purification: Ni-NTA resin column chromatography
Names used: TLP; trilobed protease